Reaction: cholest-5-en-3-one = cholest-4-en-3-one
Mass and charge balanced.
Compounds:
- cholest-5-en-3-one (MNXM733654; chebi:63906), C27H44O, charge 0, SMILES CC(C)CCC[C@@H](C)[C@H]1CC[C@H]2[C@@H]3CC=C4CC(=O)CC[C@]4(C)[C@H]3CC[C@]12C
- cholest-4-en-3-one (MNXM973; chebi:16175), C27H44O, charge 0, SMILES CC(C)CCC[C@@H](C)[C@H]1CC[C@H]2[C@@H]3CCC4=CC(=O)CC[C@]4(C)[C@H]3CC[C@]12C

The same reaction in each source database:
- MetaCyc: cholest-5-en-3-one => cholest-4-en-3-one
- Rhea: cholest-5-en-3-one = cholest-4-en-3-one
- ModelSEED: cholest-5-en-3-one = Cholestenone

Names: cholest-5-en-3-one isomerase; RXN-12694.c; steroid Delta-isomerase
EC numbers: 5.3.3.1 (steroid Delta-isomerase)
Source identifiers: MetaCyc RXN-12694, Rhea 32187, ModelSEED rxn23109
MetaNetX MNXR117698
